MNXR119210: tyramine dehydrogenase

Reaction: a reduced two electron carrier + (4-hydroxyphenyl)acetaldehyde + NH4(+) = tyramine + Acceptor + H2O
Not balanced or not checked.
Compounds:
- a reduced two electron carrier (MNXM36; metacycM:Donor-H2), H4*, charge 0, SMILES [H][*]([H])([H])[H]
- (4-hydroxyphenyl)acetaldehyde (MNXM479; chebi:15621), C8H8O2, charge 0, SMILES O=CCC1=CC=C(O)C=C1
- NH4(+) (MNXM729302; chebi:28938), H4N, charge 1, SMILES [H][N+]([H])([H])[H]
- tyramine (MNXM603; chebi:327995), C8H12NO, charge 1, SMILES [NH3+]CCC1=CC=C(O)C=C1
- Acceptor (MNXM8975; keggC:C00028)
- H2O (WATER; mnx:WATER), H2O, charge 0, SMILES [H]O[H]
EC numbers: 1.4.99; 1.4.99.-

The same reaction in each source database:
- MetaCyc RXN-15198 (tyramine dehydrogenase): tyramine + an oxidized electron carrier + H2O => (4-hydroxyphenyl)acetaldehyde + a reduced two electron carrier + ammonium
- ModelSEED rxn42786 (tyramine dehydrogenase): H2O + Tyramine + Acceptor = NH3 + 4-Hydroxyphenylacetaldehyde + Donor-H2
